Candidate Homo sapiens genes, from OCR of the figure and alias matching: NFKBIA, RELA, SYT1, GORASP1, WNK1, CD40, ARHGEF7, ASCC1, H3P40, NFKB1

Caption: NF-κB signaling pathway in DN. NF-κB is a transcriptional regulator expressed in the cytoplasm of almost all cell types, and its activity is controlled by the IκB regulatory protein family. Activation of NF-κB involves the inhibitory protein IκB kinase being phosphorylated by specific IκB and subsequently degraded by proteolysis. Free NF-κB translocates to the nucleus, binds to promoter and enhancer sites, and activates transcription. NF-κB signaling pathway leads to increased transcription of target genes encoding inflammatory cytokines and other target genes associated with this complication, resulting in renal inflammation.
Paper: Immune responses in diabetic nephropathy: Pathogenic mechanisms and therapeutic target. Jiahao Chen, et al. Front Immunol. 2022;13:958790. PMC9420855, F3
Pathway figure: Immune responses in diabetic nephropathy: Pathogenic mechanisms and therapeutic target
